Reaction: diphosphate + Phyllocladan-16alpha-ol = (2E,6E,10E)-geranylgeranyl diphosphate + H2O
Mass and charge balanced.
Compounds:
- diphosphate (MNXM11; chebi:33019), HO7P2, charge -3, SMILES [H]OP(=O)([O-])OP(=O)([O-])[O-]
- Phyllocladan-16alpha-ol (MNXM731063; keggC:C19817), C20H34O, charge 0, SMILES CC1(C)CCC[C@@]2(C)[C@H]1CC[C@@]13C[C@@H](CC[C@@H]12)[C@](C)(O)C3
- (2E,6E,10E)-geranylgeranyl diphosphate (MNXM728266; chebi:58756), C20H33O7P2, charge -3, SMILES CC(C)=CCC/C(C)=C/CC/C(C)=C/CC/C(C)=C/COP(=O)([O-])OP(=O)([O-])[O-]
- H2O (WATER; mnx:WATER), H2O, charge 0, SMILES [H]O[H]

The same reaction in each source database:
- MetaCyc: geranylgeranyl diphosphate + H2O => ent-16-a-hydroxy-kaurene + diphosphate
- ModelSEED: H2O + Geranylgeranyl diphosphate = PPi + H+ + Phyllocladan-16alpha-ol

Names: RXN-11779.c

Source identifiers: MetaCyc RXN-11779, ModelSEED rxn22133
MetaNetX MNXR117150
